One subsystem of iUMN146_1321, a genome-scale metabolic model of Escherichia coli UM146: 52 reactions and 15 genes.

1. Acyl-CoA dehydrogenase (butanoyl-CoA), EC 1.3.99.3, 1.3.8.1, 1.3.99.-, 1.3.3.6, 1.3.8.7
   Butanoyl-CoA + FAD ⇌ Crotonoyl-CoA + FADH2  (cytosol)
   Genes: fadE [UM146_16100]

2. 3-hydroxyacyl-CoA dehydratase (3-hydroxybutanoyl-CoA), EC 4.2.1.150, 4.2.1.17, 4.2.1.55
   (S)-3-Hydroxybutanoyl-CoA ⇌ Crotonoyl-CoA + H2O  (cytosol)
   Genes: fadB [UM146_19485] or fadJ [UM146_05110]

3. Acyl-CoA dehydrogenase (hexanoyl-CoA), EC 1.3.99.3
   FAD + Hexanoyl-CoA (n-C6:0CoA) ⇌ FADH2 + Trans-Hex-2-enoyl-CoA  (cytosol)
   Genes: fadE [UM146_16100]

4. 3-hydroxyacyl-CoA dehydratase (3-hydroxyhexanoyl-CoA), EC 4.2.1.17, 4.2.1.74
   (S)-3-Hydroxyhexanoyl-CoA ⇌ H2O + Trans-Hex-2-enoyl-CoA  (cytosol)
   Genes: fadB [UM146_19485] or fadJ [UM146_05110]

5. Acyl-CoA dehydrogenase (octanoyl-CoA), EC 1.3.99.3, 1.3.99.-, 1.3.3.6, 1.3.8.8, 1.3.8.7
   FAD + Octanoyl-CoA (n-C8:0CoA) ⇌ FADH2 + Trans-Oct-2-enoyl-CoA  (cytosol)
   Genes: fadE [UM146_16100]

6. 3-hydroxyacyl-CoA dehydratase (3-hydroxyoctanoyl-CoA), EC 4.2.1.17, 4.2.1.74
   (S)-3-Hydroxyoctanoyl-CoA ⇌ H2O + Trans-Oct-2-enoyl-CoA  (cytosol)
   Genes: fadB [UM146_19485] or fadJ [UM146_05110]

7. Acyl-CoA dehydrogenase (decanoyl-CoA), EC 1.3.99.3
   Decanoyl-CoA (n-C10:0CoA) + FAD ⇌ Trans-Dec-2-enoyl-CoA + FADH2  (cytosol)
   Genes: fadE [UM146_16100]

8. 3-hydroxyacyl-CoA dehydratase (3-hydroxydecanoyl-CoA), EC 4.2.1.17, 4.2.1.74
   (S)-3-Hydroxydecanoyl-CoA ⇌ Trans-Dec-2-enoyl-CoA + H2O  (cytosol)
   Genes: fadB [UM146_19485] or fadJ [UM146_05110]

9. Acyl-CoA dehydrogenase (dodecanoyl-CoA), EC 1.3.99.3, 1.3.99.-, 1.3.3.6, 1.3.8.8, 1.3.8.7
   Dodecanoyl-CoA (n-C12:0CoA) + FAD ⇌ Trans-Dodec-2-enoyl-CoA + FADH2  (cytosol)
   Genes: fadE [UM146_16100]

10. 3-hydroxyacyl-CoA dehydratase (3-hydroxydodecanoyl-CoA), EC 4.2.1.17, 4.2.1.74
   (S)-3-Hydroxydodecanoyl-CoA ⇌ Trans-Dodec-2-enoyl-CoA + H2O  (cytosol)
   Genes: fadB [UM146_19485] or fadJ [UM146_05110]

11. Acyl-CoA dehydrogenase (tetradecanoyl-CoA), EC 1.3.99.3, 1.3.8.9, 1.3.99.-, 1.3.3.6, 1.3.8.8, 1.3.8.7
   FAD + Tetradecanoyl-CoA (n-C14:0CoA) ⇌ FADH2 + Trans-Tetradec-2-enoyl-CoA  (cytosol)
   Genes: fadE [UM146_16100]

12. 3-cis-2-trans-enoyl-CoA isomerase, EC 5.3.3.8
   Tetradecenoyl-CoA (n-C14:1CoA) ⇌ Trans-Tetradec-2-enoyl-CoA  (cytosol)
   Genes: fadB [UM146_19485]

13. 3-hydroxyacyl-CoA dehydratase (3-hydroxytetradecanoyl-CoA), EC 4.2.1.17, 4.2.1.74
   (S)-3-Hydroxytetradecanoyl-CoA ⇌ H2O + Trans-Tetradec-2-enoyl-CoA  (cytosol)
   Genes: fadB [UM146_19485] or fadJ [UM146_05110]

14. Acyl-CoA dehydrogenase (octadecanoyl-CoA)
   FAD + Stearoyl-CoA (n-C18:0CoA) ⇌ FADH2 + Trans-Octadec-2-enoyl-CoA  (cytosol)
   Genes: fadE [UM146_16100]

15. 3-cis-2-trans-enoyl-CoA isomerase, EC 5.3.3.8
   Octadecenoyl-CoA (n-C18:1CoA) ⇌ Trans-Octadec-2-enoyl-CoA  (cytosol)
   Genes: fadB [UM146_19485]

16. 3-hydroxyacyl-CoA dehydratase (3-hydroxyoctadecanoyl-CoA), EC 4.2.1.134, 4.2.1.17
   (S)-3-Hydroxyoctadecanoyl-CoA ⇌ H2O + Trans-Octadec-2-enoyl-CoA  (cytosol)
   Genes: fadB [UM146_19485] or fadJ [UM146_05110]

17. 3-cis-2-trans-enoyl-CoA isomerase, EC 5.3.3.8
   Hexadecenoyl-CoA (n-C16:1CoA) ⇌ Trans-Hexadec-2-enoyl-CoA  (cytosol)
   Genes: fadB [UM146_19485]

18. Acyl-CoA dehydrogenase (hexadecanoyl-CoA), EC 1.3.99.3, 1.3.8.9, 1.3.99.-, 1.3.3.6, 1.3.8.8, 1.3.8.7
   FAD + Palmitoyl-CoA (n-C16:0CoA) ⇌ FADH2 + Trans-Hexadec-2-enoyl-CoA  (cytosol)
   Genes: fadE [UM146_16100]

19. 3-hydroxyacyl-CoA dehydratase (3-hydroxyhexadecanoyl-CoA), EC 4.2.1.17, 4.2.1.74
   (S)-3-Hydroxyhexadecanoyl-CoA ⇌ H2O + Trans-Hexadec-2-enoyl-CoA  (cytosol)
   Genes: fadB [UM146_19485] or fadJ [UM146_05110]

20. 3-cis-2-trans-enoyl-CoA isomerase, EC 5.3.3.8
   Octadecenoyl-CoA (n-C18:1CoA) → Trans-Octadec-2-enoyl-CoA  (cytosol)
   Genes: fadB [UM146_19485]

21. 3-cis-2-trans-enoyl-CoA isomerase, EC 5.3.3.8
   Hexadecenoyl-CoA (n-C16:1CoA) → Trans-Hexadec-2-enoyl-CoA  (cytosol)
   Genes: fadB [UM146_19485]

22. 3-cis-2-trans-enoyl-CoA isomerase, EC 5.3.3.8
   Tetradecenoyl-CoA (n-C14:1CoA) → Trans-Tetradec-2-enoyl-CoA  (cytosol)
   Genes: fadB [UM146_19485]

23. Acetyl-CoA C-acetyltransferase, EC 2.3.1.9
   2 Acetyl-CoA ⇌ Acetoacetyl-CoA + CoA  (cytosol)
   Genes: UM146_05680 or fadI [UM146_05105] or fadA [UM146_19480]

24. 3-hydroxyacyl-CoA dehydrogenase (acetoacetyl-CoA), EC 1.1.1.35
   Acetoacetyl-CoA + H+ + NADH ⇌ (S)-3-Hydroxybutanoyl-CoA + NAD+  (cytosol)
   Genes: fadB [UM146_19485] or fadJ [UM146_05110]

25. 3-hydroxyacyl-CoA dehydrogenase (acetoacetyl-CoA), EC 1.1.1.35
   (S)-3-Hydroxybutanoyl-CoA + NAD+ → Acetoacetyl-CoA + H+ + NADH  (cytosol)
   Genes: fadB [UM146_19485] or fadJ [UM146_05110]

26. Acetyl-CoA C-acyltransferase (butanoyl-CoA) (r), EC 2.3.1.9, 2.3.1.16
   Acetyl-CoA + Butanoyl-CoA ⇌ 3-Oxohexanoyl-CoA + CoA  (cytosol)
   Genes: fadI [UM146_05105] or fadA [UM146_19480]

27. 3-hydroxyacyl-CoA dehydrogenase (3-oxohexanoyl-CoA), EC 1.1.1.35, 1.1.1.211
   3-Oxohexanoyl-CoA + H+ + NADH ⇌ (S)-3-Hydroxyhexanoyl-CoA + NAD+  (cytosol)
   Genes: fadB [UM146_19485] or fadJ [UM146_05110]

28. 3-hydroxyacyl-CoA dehydrogenase (3-oxohexanoyl-CoA), EC 1.1.1.35, 1.1.1.211
   (S)-3-Hydroxyhexanoyl-CoA + NAD+ → 3-Oxohexanoyl-CoA + H+ + NADH  (cytosol)
   Genes: fadB [UM146_19485] or fadJ [UM146_05110]

29. Acetyl-CoA C-acyltransferase (hexanoyl-CoA) (r), EC 2.3.1.9
   Acetyl-CoA + Hexanoyl-CoA (n-C6:0CoA) ⇌ 3-Oxooctanoyl-CoA + CoA  (cytosol)
   Genes: fadI [UM146_05105] or fadA [UM146_19480]

30. 3-hydroxyacyl-CoA dehydrogenase (3-oxooctanoyl-CoA), EC 1.1.1.35, 1.1.1.211
   3-Oxooctanoyl-CoA + H+ + NADH ⇌ (S)-3-Hydroxyoctanoyl-CoA + NAD+  (cytosol)
   Genes: fadB [UM146_19485] or fadJ [UM146_05110]

31. 3-hydroxyacyl-CoA dehydrogenase (3-oxooctanoyl-CoA), EC 1.1.1.35, 1.1.1.211
   (S)-3-Hydroxyoctanoyl-CoA + NAD+ → 3-Oxooctanoyl-CoA + H+ + NADH  (cytosol)
   Genes: fadJ [UM146_05110] or fadB [UM146_19485]

32. Acetyl-CoA C-acyltransferase (octanoyl-CoA) (r), EC 2.3.1.9, 2.3.1.16
   Acetyl-CoA + Octanoyl-CoA (n-C8:0CoA) ⇌ 3-Oxodecanoyl-CoA + CoA  (cytosol)
   Genes: fadI [UM146_05105] or fadA [UM146_19480]

33. 3-hydroxyacyl-CoA dehydrogenase (3-oxodecanoyl-CoA), EC 1.1.1.35, 1.1.1.211
   3-Oxodecanoyl-CoA + H+ + NADH ⇌ (S)-3-Hydroxydecanoyl-CoA + NAD+  (cytosol)
   Genes: fadB [UM146_19485] or fadJ [UM146_05110]

34. 3-hydroxyacyl-CoA dehydrogenase (3-oxodecanoyl-CoA), EC 1.1.1.35, 1.1.1.211
   (S)-3-Hydroxydecanoyl-CoA + NAD+ → 3-Oxodecanoyl-CoA + H+ + NADH  (cytosol)
   Genes: fadB [UM146_19485] or fadJ [UM146_05110]

35. Acetyl-CoA C-acyltransferase (decanoyl-CoA) (r), EC 2.3.1.9
   Acetyl-CoA + Decanoyl-CoA (n-C10:0CoA) ⇌ 3-Oxododecanoyl-CoA + CoA  (cytosol)
   Genes: fadI [UM146_05105] or fadA [UM146_19480]

36. 3-hydroxyacyl-CoA dehydrogenase (3-oxododecanoyl-CoA), EC 1.1.1.35, 1.1.1.211
   3-Oxododecanoyl-CoA + H+ + NADH ⇌ (S)-3-Hydroxydodecanoyl-CoA + NAD+  (cytosol)
   Genes: fadB [UM146_19485] or fadJ [UM146_05110]

37. 3-hydroxyacyl-CoA dehydrogenase (3-oxododecanoyl-CoA), EC 1.1.1.35, 1.1.1.211
   (S)-3-Hydroxydodecanoyl-CoA + NAD+ → 3-Oxododecanoyl-CoA + H+ + NADH  (cytosol)
   Genes: fadB [UM146_19485] or fadJ [UM146_05110]

38. Acetyl-CoA C-acyltransferase (dodecanoyl-CoA) (r), EC 2.3.1.9, 2.3.1.16
   Acetyl-CoA + Dodecanoyl-CoA (n-C12:0CoA) ⇌ 3-Oxotetradecanoyl-CoA + CoA  (cytosol)
   Genes: fadI [UM146_05105] or fadA [UM146_19480]

39. 3-hydroxyacyl-CoA dehydrogenase (3-oxotetradecanoyl-CoA), EC 1.1.1.35, 1.1.1.211
   3-Oxotetradecanoyl-CoA + H+ + NADH ⇌ (S)-3-Hydroxytetradecanoyl-CoA + NAD+  (cytosol)
   Genes: fadB [UM146_19485] or fadJ [UM146_05110]

40. 3-hydroxyacyl-CoA dehydrogenase (3-oxotetradecanoyl-CoA), EC 1.1.1.35, 1.1.1.211
   (S)-3-Hydroxytetradecanoyl-CoA + NAD+ → 3-Oxotetradecanoyl-CoA + H+ + NADH  (cytosol)
   Genes: fadB [UM146_19485] or fadJ [UM146_05110]

41. Acetyl-CoA C-acyltransferase (tetradecanoyl-CoA) (r), EC 2.3.1.9, 2.3.1.16, 2.3.1.155
   Acetyl-CoA + Tetradecanoyl-CoA (n-C14:0CoA) ⇌ 3-Oxohexadecanoyl-CoA + CoA  (cytosol)
   Genes: fadI [UM146_05105] or fadA [UM146_19480]

42. 3-hydroxyacyl-CoA dehydrogenase (3-oxohexadecanoyl-CoA), EC 1.1.1.35, 1.1.1.211
   3-Oxohexadecanoyl-CoA + H+ + NADH ⇌ (S)-3-Hydroxyhexadecanoyl-CoA + NAD+  (cytosol)
   Genes: fadB [UM146_19485] or fadJ [UM146_05110]

43. 3-hydroxyacyl-CoA dehydrogenase (3-oxohexadecanoyl-CoA), EC 1.1.1.35, 1.1.1.211
   (S)-3-Hydroxyhexadecanoyl-CoA + NAD+ → 3-Oxohexadecanoyl-CoA + H+ + NADH  (cytosol)
   Genes: fadB [UM146_19485] or fadJ [UM146_05110]

44. Acetyl-CoA acyltransferase (hexadecanoyl-CoA), (r)
   3-Oxooctadecanoyl-CoA + CoA ⇌ Acetyl-CoA + Palmitoyl-CoA (n-C16:0CoA)  (cytosol)
   Genes: fadI [UM146_05105] or fadA [UM146_19480]

45. Acetyl-CoA carboxylase, EC 6.4.1.2
   Acetyl-CoA + ATP + Bicarbonate → ADP + H+ + Malonyl CoA + Phosphate  (cytosol)
   Genes: UM146_23730 and UM146_05230 and UM146_00135 and UM146_00130

46. Malonyl-CoA-ACP transacylase, EC 2.3.1.85, 2.3.1.86, 2.3.1.0, 2.3.1.39, 2.3.1.-
   Acyl carrier protein + Malonyl CoA ⇌ CoA + Malonyl-[acyl-carrier protein]  (cytosol)
   Genes: UM146_11855 and UM146_11865

47. Beta-ketoacyl-ACP synthase, EC 2.3.1.180, 2.3.1.85, 2.3.1.86, 2.3.1.179, 2.3.1.-, 2.3.1.41
   Acetyl-ACP + H+ + Malonyl-[acyl-carrier protein] → Acyl carrier protein + Acetoacetyl-ACP + CO2  (cytosol)
   Genes: UM146_05195 or UM146_11850

48. Acetyl-CoA ACP transacylase, EC 2.3.1.180, 2.3.1.85, 2.3.1.86, 2.3.1.179, 2.3.1.-, 2.3.1.38, 2.3.1.41
   Acyl carrier protein + Acetyl-CoA ⇌ Acetyl-ACP + CoA  (cytosol)
   Genes: UM146_11855 and UM146_11870

49. Beta-ketoacyl-ACP synthase (2), EC 2.3.1.180
   Acetyl-CoA + H+ + Malonyl-[acyl-carrier protein] → Acetoacetyl-ACP + CO2 + CoA  (cytosol)
   Genes: UM146_11870

50. Malonyl-ACP decarboxylase, EC 4.1.1.87
   H+ + Malonyl-[acyl-carrier protein] → Acetyl-ACP + CO2  (cytosol)
   Genes: UM146_05195

51. 3-hydroxyacyl-CoA dehydrogenase (3-oxooctadecanoyl-CoA), peroxisomal, EC 1.1.1.35
   3-Oxooctadecanoyl-CoA + H+ + NADH ⇌ (S)-3-Hydroxyoctadecanoyl-CoA + NAD+  (cytosol)
   Genes: fadB [UM146_19485] or fadJ [UM146_05110]

52. 3-hydroxyacyl-CoA dehydrogenase (3-oxooctadecanoyl-CoA), EC 1.1.1.35
   (S)-3-Hydroxyoctadecanoyl-CoA + NAD+ → 3-Oxooctadecanoyl-CoA + H+ + NADH  (cytosol)
   Genes: fadB [UM146_19485] or fadJ [UM146_05110]

Subsystem: Membrane Lipid Metabolism